# hsa-miR-217

Organism: Homo sapiens
Source: miRTarBase
Content: experimentally tested microRNA to target interactions; genes are those of the organism named

Repressed targets with strong evidence (22):
- DNMT1 (DNA methyltransferase 1): Luciferase reporter assay; PMID 28380423
- SIRT1 (sirtuin 1): Luciferase reporter assay, Western blot (site AUUUAUUUGGCUACACUAAAGAAUGCAGUA); Luciferase reporter assay, Western blot, qRT-PCR (site GAAUUUAUUUGGCUACACUAAAGAAUGCAGUA); Luciferase reporter assay, Western blot, Other, qRT-PCR (site UGGCUACACUAAAGAAUGCAGUA); PMID 19786632, 25172416, 31432137, 32267139
- GPC5 (glypican 5): Luciferase reporter assay, Northern blot, qRT-PCR, Western blot (site GACAAUGAAAACAGUAUGCAGUA, GACAAUGAAAACAGUUACGUCAA); PMID 26098560
- SNHG14 (small nucleolar RNA host gene 14): Luciferase reporter assay, Western blotting, qRT-PCR, Flow cytometry; PMID 32581548
- NR4A2 (nuclear receptor subfamily 4 group A member 2): Luciferase reporter assay, Microarray; PMID 19885849
- FOXO3 (forkhead box O3): Luciferase reporter assay, Western blot, qRT_PCR (site 5`-AGTGGGTAACATTTTATGCAGTT-3`, CCAAATGAAATAGAGATGCAGTA); PMID 24376725
- TRAPPC2B (trafficking protein particle complex subunit 2B): Luciferase reporter assay, Other; PMID 18835392
- PTPN14 (protein tyrosine phosphatase non-receptor type 14): Luciferase reporter assay, qRT-PCR, Western blot; PMID 28485805
- KRAS (KRas proto-oncogene, GTPase): Luciferase reporter assay, Reporter assay (site ATGCCCATGACTTGATGCAGTTGGCCATACTTCAGGAACTGCAGTG, ATGCCCCATGACTTGTACGTCATGGCCATACTTCAGGAACTCGTCAC); PMID 20675343
- E2F3 (E2F transcription factor 3): Immunohistochemistry, Luciferase reporter assay, Western blot; PMID 24671492
- MTDH (metadherin): Immunofluorescence, Luciferase reporter assay, qRT-PCR, Western blot; PMID 28184926
- YWHAG (tyrosine 3-monooxygenase/tryptophan 5-monooxygenase activation protein gamma): Luciferase reporter assay, qRT-PCR, Western blot; PMID 28126486
- HOTAIR (HOX transcript antisense RNA): Luciferase reporter assay, Western blotting, qRT-PCR; PMID 32315535
- DACH1 (dachshund family transcription factor 1): Luciferase reporter assay/Western blot, qRT-PCR (site GTATTATGTATGCAGTAGTATACTAG); PMID 25653720
- CLU (clusterin): Luciferase reporter assay, qRT-PCR, Western blotting (site GAACCAUAGCUGGGCUGCAGUAC); PMID 33993322
- HNF1B (HNF1 homeobox B): Luciferase reporter assay, Western blotting, qRT-PCR, Flow cytometry (site CCAGCUUCCCUUCUUUGCAGUAU); PMID 35046625
- ROBO1 (roundabout guidance receptor 1): qRT-PCR, Luciferase reporter assay, Western blot (site UUUUUUUGGUUUUAAAAGCACAA); PMID 20300657
- IGF1R (insulin like growth factor 1 receptor): Luciferase reporter assay, qRT-PCR, Western blot; PMID 26708715
- FHIT (fragile histidine triad diadenosine triphosphatase): Luciferase reporter assay (site UGAAUCAGCAUGAAAAUGCAGUU); PMID 21711110
- SMAD7 (SMAD family member 7): Luciferase reporter assay (site uguccacaggcuucugagcagc, uguacacaggcuucggagaagc); PMID 23471579
- PTEN (phosphatase and tensin homolog): Luciferase reporter assay, Western blot; Luciferase reporter assay (site aaaaaggaaauuagaguugcagua, aaaaaggaaauuagaguuaccaua); Luciferase reporter assay, Western blot, Other; PMID 20216554, 23471579, 19543271
- EZH2 (enhancer of zeste 2 polycomb repressive complex 2 subunit): Immunohistochemistry, Luciferase reporter assay, qRT-PCR, Western blot (site AUUUAGAAAAAGAACAUGCAGUU, AUUUAGAAAAAGAAGUACGUCAU); Microarray, qRT-PCR, Western blot; PMID 25869101, 28062277

Weak evidence from HITS-CLIP, PMID 19536157 (7):
ELF5 HINFP INSYN2B LSG1 SLC4A2 WDR82P1 ZNF490

Weak evidence from HITS-CLIP, PMID 23313552 (5):
BTG1, CDC73, LACTB, MMGT1, MXD1

Weak evidence from HITS-CLIP, PMID 23706177 (1):
CA6

Weak evidence from HITS-CLIP, PMID 23824327 (11):
BACH2 CKAP4 DNAL1 MARCHF5 NHLRC2 STK40 TACO1 TCERG1 UBXN11 VPS8 ZBTB20

Weak evidence from Immunoblot, Luciferase reporter assay, PMID 20668064 (1):
- PPM1D (protein phosphatase, Mg2+/Mn2+ dependent 1D)

Weak evidence from PAR-CLIP, PMID 20371350 (2):
- FLVCR1 (FLVCR choline and heme transporter 1)
- MAP1B (microtubule associated protein 1B)

Weak evidence from PAR-CLIP, PMID 21572407 (5):
- CREBZF (CREB/ATF bZIP transcription factor)
- HIF1A (hypoxia inducible factor 1 subunit alpha)
- PNRC2 (proline rich nuclear receptor coactivator 2)
- TMEM63A (transmembrane protein 63A)
- TNFRSF21 (TNF receptor superfamily member 21)

Weak evidence from PAR-CLIP, PMID 22012620 (4):
ADSS2, HOXA13, TAF1D, TMSB4X

Weak evidence from PAR-CLIP, PMID 22100165 (2):
SRSF11, ZNF583

Weak evidence from PAR-CLIP, PMID 22291592 (1):
TMEM67

Weak evidence from PAR-CLIP, PMID 23446348 (7):
- ZNF268 (zinc finger protein 268)
- SFTPB (surfactant protein B)
- LMLN (leishmanolysin like peptidase)
- GHITM (growth hormone inducible transmembrane protein)
- OSBPL3 (oxysterol binding protein like 3)
- TCF7L2 (transcription factor 7 like 2)
- RAB11B (RAB11B, member RAS oncogene family)

Weak evidence from PAR-CLIP, PMID 23592263 (3):
ZNF317, ACBD3, SNRNP27

Weak evidence from PAR-CLIP, PMID 24398324 (2):
HSPA4L TP53INP1

Weak evidence from PAR-CLIP, PMID 26701625 (6):
PLCG1 PHF1 PGAP4 MON2 PPL FXR1

Weak evidence from PAR-CLIP, PMID 27292025 (5):
- HAUS3 (HAUS augmin like complex subunit 3)
- MTX3 (metaxin 3)
- NCAPG2 (non-SMC condensin II complex subunit G2)
- OSTM1 (osteoclastogenesis associated transmembrane protein 1)
- POTED (POTE ankyrin domain family member D)
